MNXR179073: TRANS-RXNBWI-115630.ce.maizeexp.4-CYTIDINE-5-DIPHOSPHO-2-C_4-CYTIDINE-5-DIPHOSPHO-2-C

Reaction: 4-CDP-2-C-methyl-D-erythritol [side 1] = 4-CDP-2-C-methyl-D-erythritol [side 2]
Mass and charge balanced. Transport between compartments.

The same reaction in each source database:
- ModelSEED rxn29891 (TRANS-RXNBWI-115630.ce.maizeexp.4-CYTIDINE-5-DIPHOSPHO-2-C_4-CYTIDINE-5-DIPHOSPHO-2-C): 4--cytidine5-diphospho-2-C-methyl-D-erythritol [outside] = 4--cytidine5-diphospho-2-C-methyl-D-erythritol [inside]
- ModelSEED rxn38761 (TRANS-RXNBWI-115630.cg.maizeexp.4-CYTIDINE-5-DIPHOSPHO-2-C_4-CYTIDINE-5-DIPHOSPHO-2-C): 4--cytidine5-diphospho-2-C-methyl-D-erythritol [inside] = 4--cytidine5-diphospho-2-C-methyl-D-erythritol [outside]
